Reaction: Fibrinogen = ADSGEGDFXAEGGGVR*
Not balanced or not checked.

The same reaction in each source database:
- ModelSEED: Fibrinogen = Fibrinopeptide-A

Names: ancrod; (see also Comments); 3.4.21.74-RXN.c; alpha-fibrinogenase; habutobin; venombin A; zinc metalloproteinase Cbfib1.1; zinc metalloproteinase Cbfib1.2; zinc metalloproteinase Cbfib2
EC numbers: 3.4.21.74 (venombin A)
Source identifiers: ModelSEED rxn18106
MetaNetX MNXR174454
